# C-type lectin domain family 6 member A (gene CLEC6A, UniProt Q6EIG7, HMDBP12810); also called C-type lectin superfamily member 10, Dendritic cell-associated C-type lectin 2, DC-associated C-type lectin 2, Dectin-2

Organism: Homo sapiens
Specific function: Calcium-dependent lectin that acts as a pattern recognition receptor (PRR) of the innate immune system: specifically recognizes and binds alpha-mannans on C.albicans hypheas (PubMed:23911656, PubMed:28652405). Binding of C.albicans alpha-mannans to this receptor complex leads to phosphorylation of the immunoreceptor tyrosine-based activation motif (ITAM) of FCER1G, triggering activation of SYK, CARD9 and NF-kappa-B, consequently driving maturation of antigen-presenting cells and shaping antigen-specific priming of T-cells toward effector T-helper 1 and T-helper 17 cell subtypes (By similarity). Recognizes also, in a mannose-dependent manner, allergens from house dust mite and fungi, by promoting cysteinyl leukotriene production (By similarity). Recognizes soluble elements from the eggs of Shistosoma mansoni altering adaptive immune responses (By similarity).
Domains: Lectin_C (PF00059)

## Pathways
C-type lectin receptor signaling pathway (map04625)

## Associated metabolites
Cysteinyl

## Gene Ontology
Biological process: defense response to fungus; positive regulation of cytokine production; adaptive immune response; stimulatory C-type lectin receptor signaling pathway; innate immune response; positive regulation of I-kappaB kinase/NF-kappaB cascade
Cellular component: plasma membrane; integral to membrane
Molecular function: mannose binding; calcium ion binding; carbohydrate binding

## References
PMID 15489334, PMID 16541075, PMID 15368084, PMID 15175046, PMID 15810886, PMID 23911656, PMID 28652405